MNXR149364: 10-deoxysarpagine,[reduced NADPH---hemoprotein reductase]:oxygen oxidoreductase (10-hydroxylating)

Reaction: [Reduced NADPH---hemoprotein reductase] + 10-deoxysarpagine + O2 = [Oxidized NADPH---hemoprotein reductase] + Sarpagine + H2O
Not balanced or not checked.
Compounds:
- [Reduced NADPH---hemoprotein reductase] (MNXM728239; keggC:C03024)
- 10-deoxysarpagine (MNXM732383; chebi:16060), C19H22N2O, charge 0, SMILES C/C=C1/CN2C3CC4=C(NC5=CC=CC=C54)[C@@H]2C[C@@H]1[C@H]3CO
- O2 (MNXM735438; chebi:15379), O2, charge 0, SMILES O=O
- [Oxidized NADPH---hemoprotein reductase] (MNXM729103; keggC:C03161)
- Sarpagine (MNXM735629; keggC:C09239), C19H22N2O2, charge 0, SMILES C/C=C1/CN2C3CC4=C(NC5=CC=C(O)C=C54)[C@@H]2C[C@@H]1C3CO
- H2O (WATER; mnx:WATER), H2O, charge 0, SMILES [H]O[H]
EC numbers: 1.14.14.136 (deoxysarpagine hydroxylase)

The same reaction in each source database:
- KEGG R05828 (10-deoxysarpagine,[reduced NADPH---hemoprotein reductase]:oxygen oxidoreductase (10-hydroxylating)): 10-Deoxysarpagine + [Reduced NADPH---hemoprotein reductase] + Oxygen <=> Sarpagine + [Oxidized NADPH---hemoprotein reductase] + H2O
